Curated chemical-gene interactions, Comparative Toxicogenomics Database
Organism: Homo sapiens

The compound results in decreased activity of protein:
- ACHE (PMID 33844597)

Compound: Tolonium Chloride (MeSH D014048)
